FOXC1 (forkhead box C1)
Signalling relations curated in SPIKE. Organism: Homo sapiens.

- Upstream: KMT2A activates (+) FOXC1 [Milne 2005, PMID 16199523]
- Upstream: KMT2A regulates (effect not stated) FOXC1 by transcription regulation [Milne 2005, PMID 16199523]
- Interacts with: PITX2 (Y2H) [PMID 17145710]